A lipid-related gene of Macaca mulatta (LIPID MAPS Proteome Database).

Similarity: Contains homeobox DNA-binding domain.
Subcellular Location: Nucleus
GO function: sequence-specific DNA binding (IEA)
GO process: abducens nerve formation (IEA); anterior/posterior pattern specification (IEA); artery morphogenesis (IEA); central nervous system neuron differentiation (IEA); cochlea morphogenesis (IEA); cognition (IEA); embryonic neurocranium morphogenesis (IEA); facial nerve structural organization (IEA); facial nucleus development (IEA); motor neuron axon guidance (IEA); neuromuscular process (IEA); optokinetic behavior (IEA); outer ear morphogenesis (IEA); positive regulation of transcription from RNA polymerase II promoter (IEA); regulation of behavior (IEA); rhombomere 3 development (IEA); rhombomere 4 development (IEA); rhombomere 5 development (IEA); semicircular canal formation (IEA); sensory perception of sound (IEA)
GO component: ellCnucleus (IEA)
Domains: Homeobox, conserved site; Homeobox domain; Homeobox_metazoa; Homeodomain-like

Together, these records describe HOXA1, homeobox A1 (Macaca mulatta).